EC 2.4.1.350: mogroside IE synthase

Reaction catalysed:
- mogrol + UDP-alpha-D-glucose = mogroside IE + UDP + H(+)
Other names: mogrol C-3 hydroxyl glycosyltransferase; UGT74AC1
Comments:
- Isolated from the plant Siraitia grosvenorii (monk fruit).
Class: Transferases (EC 2.-.-.-) > Glycosyltransferases (EC 2.4.-.-) > Hexosyltransferases (EC 2.4.1.-)
Rhea reactions: mogrol + UDP-alpha-D-glucose = mogroside IE + UDP + H(+) (RHEA:52044)
Pathways recorded on its proteins:
- Secondary metabolite biosynthesis; terpenoid biosynthesis (4)

Swiss-Prot proteins (4 in 1 organisms):
- Siraitia grosvenorii (Monk's fruit) (Momordica grosvenorii): UGT74AC1 (K7NBW3), UGT720-269-4 (P0DO73), UGT74-345-2 (P0DO74), UGT75-281-2 (P0DO75)
